Pathway figure: Proposed pathway for gladiostatin biosynthesis
Paper: Genomics‐Driven Discovery of a Novel Glutarimide Antibiotic from Burkholderia gladioli Reveals an Unusual Polyketide Synthase Chain Release Mechanism. Ioanna T. Nakou, et al. Angew Chem Int Ed Engl. 2020 Dec 14;59(51):23145-23153. PMC7756379, Figure 5
Possible Homo sapiens genes, matched automatically to the figure's text: HLA-DRB1, REL, AMT

Caption: Proposed pathway for gladiostatin biosynthesis. Domain and module organization of the gladiostatin trans‐AT PKS showing the proposed structure of each ACP‐bound thioester intermediate. KS domains have been numbered sequentially, and the TransATor predictions for their acyl‐ACP substrates are shown in the dashed box. Modules are labelled M1, M2 etc. The A/B subscripts denote the predicted stereospecificity of KR domains. The trans‐acting ER domain (gold) of GdsB is predicted to reduce enoyl thioesters attached to the ACP domains in modules 5, 6, 7 and 8. Domain abbreviations are as defined in Figure . The putative functions of the proteins encoded by the gladiostatin biosynthetic gene cluster are listed in Table S3. The stereochemistry of C‐5 and C‐8 is hypothesised to be the same as the corresponding stereocentres in lactimidomycin. Comparative sequence analysis of the module 2 KR domain predicts that it produces an R‐configured alcohol (Table S5), consistent with this hypothesis.
